Ankrah2021 - Genome scale metabolic model of Drosophila gut microbe Lactobacillus plantarum (BioModels MODEL2002040006): One carbon pool by folate
Organism: Lactiplantibacillus plantarum
5 reactions and 4 genes.

reaction | equation | compartment | EC | gene rule | PMID
5 formethyltetrahydrofolate cyclo ligase | 5-Formyltetrahydrofolate + ATP → ADP + 5,10-Methenyltetrahydrofolate + Phosphate | cytoplasm | 6.3.3.2 | LpDm1_2932 | -
Methenyltetrahydrofolate cyclohydrolase | H2O + 5,10-Methenyltetrahydrofolate ⇌ 10-Formyltetrahydrofolate + H+ | cytoplasm | 6.3.4.3, 3.5.4.9, 1.5.1.5 | LpDm1_2750 or LpDm1_2906 | -
Methylenetetrahydrofolate dehydrogenase (NADP) | 5,10-Methylenetetrahydrofolate + Nicotinamide adenine dinucleotide phosphate ⇌ 5,10-Methenyltetrahydrofolate + Nicotinamide adenine dinucleotide phosphate - reduced | cytoplasm | 3.5.4.9, 1.5.1.5 | LpDm1_2906 | -
FTHFL | ATP + Formate + 5,6,7,8-Tetrahydrofolate → 10-Formyltetrahydrofolate + ADP + Phosphate | cytoplasm | 6.3.4.3 | LpDm1_2750 | -
METFR | 5-Methyltetrahydrofolate + Nicotinamide adenine dinucleotide phosphate ⇌ 2 H+ + 5,10-Methylenetetrahydrofolate + Nicotinamide adenine dinucleotide phosphate - reduced | cytoplasm | 1.5.1.20 | LpDm1_0063 | -